Reaction: D-erythrose 4-phosphate (MNXM258) + acetyl phosphate (MNXM280) + H2O (WATER) = keto-D-fructose 6-phosphate (MNXM89629) + phosphate (MNXM9)
Mass and charge balanced.
Compounds:
- D-erythrose 4-phosphate (MNXM258; chebi:16897), C4H7O7P, charge -2, SMILES O=C[C@H](O)[C@H](O)COP(=O)([O-])[O-]
- acetyl phosphate (MNXM280; chebi:22191), C2H3O5P, charge -2, SMILES CC(=O)OP(=O)([O-])[O-]
- H2O (WATER; mnx:WATER), H2O, charge 0, SMILES [H]O[H]
- keto-D-fructose 6-phosphate (MNXM89629; chebi:57579), C6H11O9P, charge -2, SMILES O=C(CO)[C@@H](O)[C@H](O)[C@H](O)COP(=O)([O-])[O-]
- phosphate (MNXM9; chebi:43474), HO4P, charge -2, SMILES [H]OP(=O)([O-])[O-]

The same reaction in each source database:
- Rhea: keto-D-fructose 6-phosphate + phosphate = acetyl phosphate + D-erythrose 4-phosphate + H2O
- SABIO-RK: Phosphate + D-Fructose 6-phosphate = H2O + Acetyl phosphate + D-Erythrose 4-phosphate
- VMH: hydrogenphosphate + D-Fructose 6-phosphate => Water + Acetyl phosphate + D-Erythrose 4-phosphate

Names: fructose-6-phosphate phosphoketolase
EC numbers: 4.1.2.22 (fructose-6-phosphate phosphoketolase)
Source identifiers: Rhea 12196, SABIO-RK 36, VMH F6PE4PL
MetaNetX MNXR125673
